Foxo3: innate immunity interactions
Curated in InnateDB. Organism: Mus musculus.

Cmpk2 interacts with Foxo3 (physical association; Cmpk2 dna). chromatin immunoprecipitation assay, macrophage, bone marrow, PMID 22982991
Complex of 3 interactors (physical association; Irf7 dna). chromatin immunoprecipitation assay, macrophage, bone marrow, PMID 22982991
Complex of 45 interactors (physical association; Oasl1 dna, Irf7 dna, Fgl2 dna, Ccl5 dna, Edil3 dna, Hist1h2bb dna, Il10 dna, Rsad2 dna, Ccrn4l dna, Mx1 dna, Cd72 dna, Ifih1 dna, Cmpk2 dna, Zfp583 dna, Cbr2 dna, Oas3 dna, Mx2 dna, Gpr85 dna, Ifi27l2a dna, Bank1 dna, Olfr1230 dna, Oasl2 dna, Il27 dna, Stard6 dna, Ddx60 dna, Ddhd1 dna, Nusap1 dna, Nt5c3 dna, Rtp4 dna, Mrto4 dna, Cenpw dna, Htr2a dna, Siglec1 dna, Fbxo39 dna, Rad51 dna, Usp18 dna, Cdkn2c dna, Rdh14 dna, Plk1 dna, Ddx58 dna, Gm5129 dna, Dhx58 dna). chromatin immunoprecipitation assay, macrophage, bone marrow, PMID 22982991
Ddx58 interacts with Foxo3 (physical association; Ddx58 dna). chromatin immunoprecipitation assay, macrophage, bone marrow, PMID 22982991
Foxo3 interacts with Ifih1 (physical association; Ifih1 dna). chromatin immunoprecipitation assay, macrophage, bone marrow, PMID 22982991
Foxo3 interacts with Irf7 (physical association; Irf7 dna). chromatin immunoprecipitation assay, macrophage, bone marrow, PMID 22982991
Foxo3 interacts with Ldb1 (physical association; Foxo3 dna). chromatin immunoprecipitation assay, bone marrow, PMID 21186366
Foxo3 interacts with Ldb1 (transcriptional regulation; Foxo3 dna). chromatin immunoprecipitation assay, bone marrow, PMID 21186366
Foxo3 interacts with Mx2 (physical association; Mx2 dna). chromatin immunoprecipitation assay, macrophage, bone marrow, PMID 22982991
Foxo3 interacts with Tal1 (physical association; Foxo3 dna). chromatin immunoprecipitation assay, hematopoietic progenitor cell, hematopoietic cell line, PMID 19346495
Foxp3 interacts with Foxo3 (transcriptional regulation; Foxp3 dna). chromatin immunoprecipitation assay, natural T-regulatory cell, thymus, PMID 20467422
Rsad2 interacts with Foxo3 (physical association; Rsad2 dna). chromatin immunoprecipitation assay, macrophage, bone marrow, PMID 22982991